Toluol (cpd01034) in ModelSEED biochemistry

formula C7H8, charge 0, mass 92.0; SMILES Cc1ccccc1; InChIKey YXFVVABEGXRONW-UHFFFAOYSA-N

Synonyms: Methylbenzene; TOLUENE; Toluen; Toluene; antisal 1a; methacide; methylbenzene; methylbenzol

KEGG C01455; MetaCyc TOLUENE; ChEBI 17578; BiGG tol

Formed in:
- H2O + p-Cresol + Oxidizedferredoxin <=> O2 + Toluol + Ferredoxin (rxn06413, EC 1.14.15.-)
- H2O + Phenylcarbinol + Oxidizedferredoxin <=> O2 + 2 H+ + Toluol + Reducedferredoxin (rxn11959, EC 1.14.13.-, 1.14.15.-)
- H2O [inside] + ATP [inside] + Toluol [outside] => ADP [inside] + Phosphate [inside] + H+ [inside] + Toluol [inside] (rxn12443)
- Toluol [inside] <=> Toluol [outside] (rxn12814)
- H2O + p-Cresol + 2 Oxidizedferredoxin <=> O2 + 2 H+ + Toluol + 2 Reducedferredoxin (rxn15411, EC 1.14.15.-)
- H+ + Phenylacetic acid => CO2 + Toluol (rxn54770)
Consumed in:
- NADH + O2 + H+ + Toluol => H2O + NAD + Phenylcarbinol (rxn01852, EC 1.14.13.-, 1.14.15.-)
- NADH + O2 + H+ + Toluol => NAD + Toluene-cis-dihydrodiol (rxn02539, EC 1.14.12.11)
- NADPH + O2 + H+ + Toluol => H2O + NADP + o-Cresol (rxn02540, EC 1.14.13.7)
- NADPH + O2 + H+ + Toluol => H2O + NADP + m-Cresol (rxn02541, EC 1.14.13.-)
- Fumarate + Toluol <=> Benzylsuccinate (rxn03877, EC 4.1.99.11)
- Toluol => p-Cresol (rxn03937)
- NADH + O2 + H+ + Toluol => H2O + NAD + o-Cresol (rxn27335, EC 1.14.13.-)
- NADH + O2 + H+ + Toluol => H2O + NAD + p-Cresol (rxn27336, EC 1.14.13.-)
- O2 + Toluol + Donor-H2 <=> H2O + p-Cresol + Acceptor (rxn27337, EC 1.14.13.-)
- O2 + 2 H+ + Toluol + 2 Reduced-ferredoxins <=> H2O + Phenylcarbinol + 2 Oxidized-ferredoxins (rxn42662)
- Fumarate + Toluol <=> 2-benzylsuccinate (rxn48616)
- O2 + 2 H+ + Toluol + 2 reduced [2Fe-2S]-[ferredoxin] <=> H2O + Phenylcarbinol + 2 oxidized [2Fe-2S]-[ferredoxin] (rxn53178)